Curated chemical-gene interactions, Comparative Toxicogenomics Database
Organism: Gallus gallus

Effects on cell and tissue processes:
- the compound inhibits the reaction [[Ascorbic Acid co-treated with Iron] results in increased response to oxidative stress], in Retina, Cells, Cultured (PMID 9804146)

Compound: flupirtine (MeSH C034161)
